Reaction: Trans Tetradec 2 enoyl CoA (MNXM1094268) + FADH2 (MNXM1105762) = tetradecanoyl-CoA (MNXM1104283) + FAD (MNXM1364149)
Not balanced or not checked.

The same reaction in each source database:
- BiGG: Flavin adenine dinucleotide reduced + Trans Tetradec 2 enoyl CoA C35H56N7O17P3S = Flavin adenine dinucleotide oxidized + Tetradecanoyl-CoA (n-C14:0CoA)

Names: Tetradecanoyl-CoA dehydrogenase

Source identifiers: BiGG TDCOADm
MetaNetX MNXR162924
